TDA2 (SGD:S000000873)
GO-CAM causal activity model. Organism: Saccharomyces cerevisiae S288C.

Annotated activities:
- TDA2 acts in negative regulation of actin filament polymerization [physical interaction: PMID 29467252]
Other statements:
- TDA2 (contributes to actin filament binding) [direct assay: PMID 29467252]
- TDA2 (located in actin cortical patch) [direct assay: PMID 29467252]
- TDA2 (located in cytoplasm) [high throughput direct assay: PMID 14562095]
- TDA2 (located in mating projection tip) [high throughput direct assay: PMID 19053807]
- TDA2 (part of Aim21-Tda2 complex) [physical interaction: PMID 29467252]